Reactions with no subsystem in Candidatus Midichloria mitochondrii (part 3 of 3)
Subsystem of Lesiczka2024 - Genome-scale Metabolic Model Midichloria mitochondrii (BioModels MODEL2404170001), a genome-scale metabolic model of Candidatus Midichloria mitochondrii. It holds 376 reactions and 102 genes.

255. Murein D,D-carboxypeptidase (murein5px4px4p) (periplasm) (MDDCP2pp), EC 3.4.16.4
   H2O + Three disacharide linked murein units (pentapeptide crosslinked tetrapeptide (A2pm->D-ala) tetrapeptide corsslinked tetrapeptide (A2pm->D-ala)) (middle of chain) -> D-Alanine + Three disacharide linked murein units (tetrapeptide crosslinked tetrapeptide (A2pm->D-ala) & tetrapeptide corsslinked tetrapeptide (A2pm->D-ala)) (middle of chain)  (periplasm)
   Genes: Ir9_Mm_00012 or Ir9_Mm_00270 or Ir9_Mm_00338
   MetaNetX MNXR143207

256. Murein D,D-endopeptidase (murein4px4px4p) (periplasm) (MDDEP4pp)
   H2O + Three disacharide linked murein units (tetrapeptide crosslinked tetrapeptide (A2pm->D-ala) & tetrapeptide corsslinked tetrapeptide (A2pm->D-ala)) (middle of chain) -> Three disacharide linked murein units (tetrapeptide crosslinked tetrapeptide (A2pm->D-ala), one uncrosslinked tetrapaptide) (middle of chain)  (periplasm)
   Genes: Ir9_Mm_00338 or Ir9_Mm_01301
   MetaNetX MNXR143211

257. Murein lytic transglycosylase (murein4px4p4p) (periplasm) (MLTGY4pp)
   Three disacharide linked murein units (tetrapeptide crosslinked tetrapeptide (A2pm->D-ala), one uncrosslinked tetrapaptide) (middle of chain) -> N-Acetyl-D-glucosamine(anhydrous)N-Acetylmuramyl-tetrapeptide + Two disacharide linked murein units, tetrapeptide corsslinked tetrapeptide (A2pm->D-ala) (middle of chain)  (periplasm)
   Genes: Ir9_Mm_00121 or Ir9_Mm_00768
   MetaNetX MNXR143248

258. Murein D,D-carboxypeptidase (murein5p5p) (periplasm) (MDDCP3pp), EC 3.4.16.4
   H2O + Two linked disacharide pentapeptide murein units (uncrosslinked, middle of chain) -> D-Alanine + Two linked disacharide pentapeptide and tetrapeptide murein units (uncrosslinked, middle of chain)  (periplasm)
   Genes: Ir9_Mm_00012 or Ir9_Mm_00270 or Ir9_Mm_00338
   MetaNetX MNXR101431

259. 2C-methyl-D-erythritol 2,4 cyclodiphosphate dehydratase (MECDPDH2)
   2-C-methyl-D-erythritol 2,4-cyclodiphosphate + Nicotinamide adenine dinucleotide - reduced -> 1-hydroxy-2-methyl-2-(E)-butenyl 4-diphosphate + H2O + Nicotinamide adenine dinucleotide  (cytosol)
   Genes: Ir9_Mm_01143
   MetaNetX MNXR101448

260. 1-hydroxy-2-methyl-2-(E)-butenyl 4-diphosphate reductase (dmpp) (DMPPS), EC 1.17.1.2
   1-hydroxy-2-methyl-2-(E)-butenyl 4-diphosphate + H+ + Nicotinamide adenine dinucleotide - reduced -> Dimethylallyl diphosphate + H2O + Nicotinamide adenine dinucleotide  (cytosol)
   Genes: Ir9_Mm_00240 or Ir9_Mm_00507
   MetaNetX MNXR97524

261. 1-hydroxy-2-methyl-2-(E)-butenyl 4-diphosphate reductase (ipdp) (IPDPS), EC 1.17.1.2
   1-hydroxy-2-methyl-2-(E)-butenyl 4-diphosphate + H+ + Nicotinamide adenine dinucleotide - reduced -> H2O + Isopentenyl diphosphate + Nicotinamide adenine dinucleotide  (cytosol)
   Genes: Ir9_Mm_00240 or Ir9_Mm_00507
   MetaNetX MNXR100874

262. Geranylgeranyltranstransferase (GGTT), EC 2.5.1.81
   Geranylgeranyl diphosphate + Isopentenyl diphosphate -> All trans Pentaprenyl diphosphate + Diphosphate  (cytosol)
   Genes: Ir9_Mm_00013
   Rhea 25694, 25695; KEGG R07475; MetaNetX MNXR100137

263. Trans pentaprenyltranstransferase (PPTT), EC 2.5.1.-
   Isopentenyl diphosphate + All trans Pentaprenyl diphosphate -> All trans Hexaprenyl diphosphate + Diphosphate  (cytosol)
   Rhea 22632, 22633; KEGG R05613; MetaNetX MNXR103150

264. Trans-hexaprenyltranstransferase (HEXTT), EC 2.5.1.-
   All trans Hexaprenyl diphosphate + Isopentenyl diphosphate -> All-trans-Heptaprenyl diphosphate + Diphosphate  (cytosol)
   Rhea 20836, 20837; KEGG R05612; MetaNetX MNXR100621

265. R05611 (OPP)
   All-trans-Heptaprenyl diphosphate + Isopentenyl diphosphate -> All-trans-Octaprenyl diphosphate + Diphosphate  (cytosol)

266. 1,4-dihydroxy-2-naphthoate octaprenyltransferase (DHNAOT)
   1,4-Dihydroxy-2-naphthoate + All-trans-Octaprenyl diphosphate -> 2-Demethylmenaquinone 8 + CO2 + H+ + Diphosphate  (cytosol)
   MetaNetX MNXR97406

267. NADH dehydrogenase (demethylmenaquinone-8 & 0 protons) (NADH9)
   2-Demethylmenaquinone 8 + H+ + Nicotinamide adenine dinucleotide - reduced -> 2-Demethylmenaquinol 8 + Nicotinamide adenine dinucleotide  (cytosol)
   Genes: Ir9_Mm_01193
   Rhea 30507, 30508; MetaNetX MNXR101876

268. Undecaprenyl diphosphate synthase (UDCPDPS), EC 2.5.1.31
   Farnesyl diphosphate + 8 Isopentenyl diphosphate + H+ -> 8 Diphosphate + Undecaprenyl diphosphate  (cytosol)
   Genes: Ir9_Mm_00468
   MetaNetX MNXR105043

269. Undecaprenyl-diphosphatase (UDCPDP)
   H2O + Undecaprenyl diphosphate -> H+ + Phosphate + Undecaprenyl phosphate  (cytosol)
   Rhea 17069, 17070; MetaNetX MNXR105042

270. MECDPDH4E
   2-C-methyl-D-erythritol 2,4-cyclodiphosphate + Reduced ferredoxin + H+ <-> Oxidized ferredoxin + 1-hydroxy-2-methyl-2-(E)-butenyl 4-diphosphate + H2O  (cytosol)
   Genes: Ir9_Mm_01143

271. 2C-methyl-D-erythritol 2,4 cyclodiphosphate dehydratase (MECDPDH_syn)
   2-C-methyl-D-erythritol 2,4-cyclodiphosphate + Nicotinamide adenine dinucleotide phosphate - reduced -> 1-hydroxy-2-methyl-2-(E)-butenyl 4-diphosphate + H2O + Nicotinamide adenine dinucleotide phosphate  (cytosol)
   Genes: Ir9_Mm_01143
   MetaNetX MNXR101451

272. NAD diphosphatase, peroxisomal (NADDPp_1)
   H2O + Nicotinamide adenine dinucleotide <-> AMP + NMN + 2 H+  (cytosol)
   Genes: Ir9_Mm_01024

273. NADH dehydrogenase (ubiquinone-8 ) (NADH5)
   H+ + Nicotinamide adenine dinucleotide - reduced + Ubiquinone-8 -> Nicotinamide adenine dinucleotide + Ubiquinol-8  (cytosol)
   Genes: Ir9_Mm_01193
   Rhea 29107, 29108; MetaNetX MNXR101872

274. NADPH Quinone Reductase (Ubiquinone-8) (NADPHQR2)
   H+ + Nicotinamide adenine dinucleotide phosphate - reduced + Ubiquinone-8 -> Nicotinamide adenine dinucleotide phosphate + Ubiquinol-8  (cytosol)
   Genes: Ir9_Mm_00571
   Rhea 29111, 29112; MetaNetX MNXR101891

275. Ammomnium proton dissociation (NH3c)
   H+ + Ammonia <-> Ammonium  (cytosol)
   Genes: none (spontaneous)
   MetaNetX MNXR101948

276. Naphthoate synthase (NPHS), EC 4.1.3.36
   O-Succinylbenzoyl-CoA -> Coenzyme A + 1,4-Dihydroxy-2-naphthoate  (cytosol)
   Rhea 15525, 15526; KEGG R04150; MetaNetX MNXR102012

277. Nucleoside-triphosphatase (dITP) (NTP11)
   DITP(4-) + H2O -> DIDP; 2'-deoxyinosine-5'-diphosphate(3-) + H+ + Phosphate  (cytosol)
   Rhea 30859, 30860; MetaNetX MNXR102040

278. Nucleoside triphosphate pyrophosphorylase (dttp) (NTPP7), EC 3.6.1.19, 3.6.1.9
   DTTP + H2O -> DTMP + H+ + Diphosphate  (cytosol)
   Genes: Ir9_Mm_01189
   Rhea 28534, 28535; KEGG R11323; MetaNetX MNXR97809

279. NTRARz
   Nitrate + Reduced thioredoxin -> H2O + Nitrite + Oxidized thioredoxin  (cytosol)
   Genes: Ir9_Mm_00259
   MetaNetX MNXR102061

280. 2-oxoisovalerate dehydrogenase (acylating; 4-methyl-2-oxopentaoate) (OIVD1r), EC 1.2.1.25
   4-Methyl-2-oxopentanoate + Coenzyme A + Nicotinamide adenine dinucleotide <-> CO2 + Isovaleryl-CoA + Nicotinamide adenine dinucleotide - reduced  (cytosol)
   Rhea 25177, 25178; KEGG R01651; MetaNetX MNXR102172

281. 2-oxoisovalerate dehydrogenase (acylating; 3-methyl-2-oxopentanoate) (OIVD3), EC 1.2.1.25
   (S)-3-Methyl-2-oxopentanoate + Coenzyme A + Nicotinamide adenine dinucleotide -> 2-Methylbutanoyl-CoA + CO2 + Nicotinamide adenine dinucleotide - reduced  (cytosol)
   Rhea 30907, 30908; MetaNetX MNXR102174

282. 2-oxoisovalerate dehydrogenase (acylating; 3-methyl-2-oxopentanoate) (ACOADH1), EC 1.3.99.3
   2-Methylbutanoyl-CoA + Flavin adenine dinucleotide oxidized -> Trans-2-Methylbut-2-enoyl-CoA + Flavin adenine dinucleotide reduced  (cytosol)
   Rhea 43780, 43781; MetaNetX MNXR95306

283. 2-Octaprenylphenol hydroxylase (OPHHX)
   2-Octaprenylphenol + 0.5 O2 -> 2-Octaprenyl-6-hydroxyphenol  (cytosol)
   Genes: Ir9_Mm_00303
   MetaNetX MNXR102203

284. Glucose-6-phosphate isomerase (PGI), EC 5.3.1.9
   D-Glucose 6-phosphate <-> D-Fructose 6-phosphate  (cytosol)
   Genes: Ir9_Mm_00454
   MetaNetX MNXR102535

285. PFK  adp (PFK_adp), EC 2.7.1.146
   ADP + D-Fructose 6-phosphate -> AMP + D-Fructose 1,6-bisphosphate + H+  (cytosol)
   Rhea 20105, 20106; MetaNetX MNXR102511

286. Fructose-bisphosphatase (FBP), EC 3.1.3.11
   D-Fructose 1,6-bisphosphate + H2O -> D-Fructose 6-phosphate + Phosphate  (cytosol)
   Genes: Ir9_Mm_00208 or Ir9_Mm_00677
   Rhea 11064, 11065; MetaNetX MNXR99465

287. Phosphatidylglycerol phosphate phosphatase (periplasm, n-C14:0) (PGPP120pp), EC 3.1.3.27
   H2O + Phosphatidylglycerophosphate (didodecanoyl, n-C12:0) -> Phosphatidylglycerol (didodecanoyl, n-C12:0) + Phosphate  (periplasm)
   Genes: Ir9_Mm_00870
   MetaNetX MNXR102560

288. Cardiolipin synthase (periplasmic, n-C12:0) (CLPNS120pp)
   2 Phosphatidylglycerol (didodecanoyl, n-C12:0) <-> Cardiolipin (tetradodecanoyl, n-C12:0) + Glycerol  (periplasm)
   MetaNetX MNXR96781

289. Cardiolipin hydrolase (periplasm, n-C12:0) (CLPNH120pp)
   Cardiolipin (tetradodecanoyl, n-C12:0) + H2O -> H+ + 1,2-didodecanoyl-sn-glycerol 3-phosphate + Phosphatidylglycerol (didodecanoyl, n-C12:0)  (periplasm)
   MetaNetX MNXR96774

290. Phosphatidate phosphatase (periplasmic, n-C12:0) (PAPA120pp)
   H2O + 1,2-didodecanoyl-sn-glycerol 3-phosphate -> 1,2-Diacyl-sn-glycerol (didodecanoyl, n-C12:0) + Phosphate  (periplasm)
   MetaNetX MNXR102347

291. Phospholipase A2 (phosphatidate, n-C12:0) (periplasm) (PLIPA2A120pp), EC 3.1.1.4
   H2O + 1,2-didodecanoyl-sn-glycerol 3-phosphate -> 1-dodecanoyl-sn-glycerol 3-phosphate + Dodecanoate (n-C12:0) + H+  (periplasm)
   MetaNetX MNXR102989

292. Lysophospholipase L1 (2-acylglycerophosphotidate, n-C12:0) (periplasm) (LPLIPAL1A120pp), EC 3.1.1.5
   1-dodecanoyl-sn-glycerol 3-phosphate + H2O -> Dodecanoate (n-C12:0) + Glycerol 3-phosphate + H+  (periplasm)
   MetaNetX MNXR101141

293. Cardiolipin synthase (periplasmic, n-C14:0) (CLPNS140pp)
   2 Phosphatidylglycerol (ditetradecanoyl, n-C14:0) <-> Cardiolipin (tetratetradecanoyl, n-C14:0) + Glycerol  (periplasm)
   MetaNetX MNXR96782

294. Cardiolipin hydrolase (periplasm, n-C14:0) (CLPNH140pp)
   Cardiolipin (tetratetradecanoyl, n-C14:0) + H2O -> H+ + 1,2-ditetradecanoyl-sn-glycerol 3-phosphate + Phosphatidylglycerol (ditetradecanoyl, n-C14:0)  (periplasm)
   MetaNetX MNXR96775

295. Phosphatidate phosphatase (periplasmic, n-C14:0) (PAPA140pp)
   H2O + 1,2-ditetradecanoyl-sn-glycerol 3-phosphate -> 1,2-Diacyl-sn-glycerol (ditetradecanoyl, n-C14:0) + Phosphate  (periplasm)
   MetaNetX MNXR102348

296. Cardiolipin synthase (periplasmic, n-C14:1) (CLPNS141pp)
   2 Phosphatidylglycerol (ditetradec-7-enoyl, n-C14:1) <-> Cardiolipin (tetratetradec-7-enoyl, n-C14:1) + Glycerol  (periplasm)
   MetaNetX MNXR96783

297. Cardiolipin hydrolase (periplasm, n-C14:1) (CLPNH141pp)
   Cardiolipin (tetratetradec-7-enoyl, n-C14:1) + H2O -> H+ + 1,2-ditetradec-7-enoyl-sn-glycerol 3-phosphate + Phosphatidylglycerol (ditetradec-7-enoyl, n-C14:1)  (periplasm)
   MetaNetX MNXR96776

298. Phosphatidate phosphatase (periplasmic, n-C14:1) (PAPA141pp)
   H2O + 1,2-ditetradec-7-enoyl-sn-glycerol 3-phosphate -> 1,2-Diacyl-sn-glycerol (ditetradec-7-enoyl, n-C14:1) + Phosphate  (periplasm)
   MetaNetX MNXR102349

299. Phospholipase A2 (phosphatidate, n-C14:1) (periplasm) (PLIPA2A141pp), EC 3.1.1.4
   H2O + 1,2-ditetradec-7-enoyl-sn-glycerol 3-phosphate -> 1-tetradec-7-enoyl-sn-glycerol 3-phosphate + H+ + Tetradecenoate (n-C14:1)  (periplasm)
   MetaNetX MNXR102991

300. Lysophospholipase L1 (2-acylglycerophosphotidate, n-C14:1) (periplasm) (LPLIPAL1A141pp), EC 3.1.1.5
   1-tetradec-7-enoyl-sn-glycerol 3-phosphate + H2O -> Glycerol 3-phosphate + H+ + Tetradecenoate (n-C14:1)  (periplasm)
   MetaNetX MNXR101143

301. Cardiolipin synthase (periplasmic, n-C16:0) (CLPNS160pp)
   2 Phosphatidylglycerol (dihexadecanoyl, n-C16:0) <-> Cardiolipin (tetrahexadecanoyl, n-C16:0) + Glycerol  (periplasm)
   MetaNetX MNXR96784

302. Cardiolipin hydrolase (periplasm, n-C16:0) (CLPNH160pp)
   Cardiolipin (tetrahexadecanoyl, n-C16:0) + H2O -> H+ + 1,2-dihexadecanoyl-sn-glycerol 3-phosphate + Phosphatidylglycerol (dihexadecanoyl, n-C16:0)  (periplasm)
   MetaNetX MNXR96777

303. Phosphatidate phosphatase (periplasmic, n-C16:0) (PAPA160pp), EC 3.1.3.4
   H2O + 1,2-dihexadecanoyl-sn-glycerol 3-phosphate -> 1,2-Diacyl-sn-glycerol (dihexadecanoyl, n-C16:0) + Phosphate  (periplasm)
   MetaNetX MNXR102350

304. Cardiolipin synthase (periplasmic, n-C16:1) (CLPNS161pp)
   2 Phosphatidylglycerol (dihexadec-9-enoyl, n-C16:1) <-> Cardiolipin (tetrahexadec-9-enoyl, n-C16:1) + Glycerol  (periplasm)
   MetaNetX MNXR96786

305. Cardiolipin hydrolase (periplasm, n-C16:1) (CLPNH161pp)
   Cardiolipin (tetrahexadec-9-enoyl, n-C16:1) + H2O -> H+ + 1,2-dihexadec-9-enoyl-sn-glycerol 3-phosphate + Phosphatidylglycerol (dihexadec-9-enoyl, n-C16:1)  (periplasm)
   MetaNetX MNXR96778

306. Phospholipase A2 (phosphatidate, n-C16:1) (periplasm) (PLIPA2A161pp)
   H2O + 1,2-dihexadec-9-enoyl-sn-glycerol 3-phosphate -> 1-hexadec-9-enoyl-sn-glycerol 3-phosphate + H+ + Hexadecenoate (n-C16:1)  (periplasm)
   MetaNetX MNXR102993

307. Lysophospholipase L1 (2-acylglycerophosphotidate, n-C16:1) (periplasm) (LPLIPAL1A161pp)
   1-hexadec-9-enoyl-sn-glycerol 3-phosphate + H2O -> Glycerol 3-phosphate + H+ + Hexadecenoate (n-C16:1)  (periplasm)
   MetaNetX MNXR101145

308. Cardiolipin synthase (periplasmic, n-C18:0) (CLPNS180pp)
   2 Phosphatidylglycerol (dioctadecanoyl, n-C18:0) <-> Cardiolipin (tetraoctadecanoyl, n-C18:0) + Glycerol  (periplasm)
   MetaNetX MNXR96787

309. Cardiolipin hydrolase (periplasm, n-C18:0) (CLPNH180pp)
   Cardiolipin (tetraoctadecanoyl, n-C18:0) + H2O -> H+ + 1,2-dioctadecanoyl-sn-glycerol 3-phosphate + Phosphatidylglycerol (dioctadecanoyl, n-C18:0)  (periplasm)
   MetaNetX MNXR96779

310. Phosphatidate phosphatase (periplasmic, n-C18:0) (PAPA180pp)
   H2O + 1,2-dioctadecanoyl-sn-glycerol 3-phosphate -> 1,2-Diacyl-sn-glycerol (dioctadecanoyl, n-C18:0) + Phosphate  (periplasm)
   MetaNetX MNXR102354

311. Cardiolipin synthase (periplasmic, n-C18:1) (CLPNS181pp)
   2 Phosphatidylglycerol (dioctadec-11-enoyl, n-C18:1) <-> Cardiolipin (tetraoctadec-11-enoyl, n-C18:1) + Glycerol  (periplasm)
   MetaNetX MNXR96788

312. Cardiolipin hydrolase (periplasm, n-C18:1) (CLPNH181pp)
   Cardiolipin (tetraoctadec-11-enoyl, n-C18:1) + H2O -> H+ + 1,2-dioctadec-11-enoyl-sn-glycerol 3-phosphate + Phosphatidylglycerol (dioctadec-11-enoyl, n-C18:1)  (periplasm)
   MetaNetX MNXR96780

313. Phosphatidate phosphatase (periplasmic, n-C18:1) (PAPA181pp)
   H2O + 1,2-dioctadec-11-enoyl-sn-glycerol 3-phosphate -> 1,2-Diacyl-sn-glycerol (dioctadec-11-enoyl, n-C18:1) + Phosphate  (periplasm)
   MetaNetX MNXR102356

314. Phosphatidylglycerol phosphate phosphatase (periplasm, n-C14:0) (PGPP140pp)
   H2O + Phosphatidylglycerophosphate (ditetradecanoyl, n-C14:0) -> Phosphatidylglycerol (ditetradecanoyl, n-C14:0) + Phosphate  (periplasm)
   Genes: Ir9_Mm_00870
   MetaNetX MNXR102561

315. Phosphatidylglycerol phosphate phosphatase (periplasm, n-C14:1) (PGPP141pp)
   H2O + Phosphatidylglycerophosphate (ditetradec-7-enoyl, n-C14:1) -> Phosphatidylglycerol (ditetradec-7-enoyl, n-C14:1) + Phosphate  (periplasm)
   Genes: Ir9_Mm_00870
   MetaNetX MNXR102562

316. Phosphatidylglycerol phosphate phosphatase (periplasm, n-C16:0) (PGPP160pp), EC 3.1.3.27
   H2O + Phosphatidylglycerophosphate (dihexadecanoyl, n-C16:0) -> Phosphatidylglycerol (dihexadecanoyl, n-C16:0) + Phosphate  (periplasm)
   Genes: Ir9_Mm_00870
   MetaNetX MNXR102563

317. Phosphatidylglycerol phosphate phosphatase (periplasm, n-C16:1) (PGPP161pp), EC 3.1.3.27
   H2O + Phosphatidylglycerophosphate (dihexadec-9-enoyl, n-C16:1) -> Phosphatidylglycerol (dihexadec-9-enoyl, n-C16:1) + Phosphate  (periplasm)
   Genes: Ir9_Mm_00870
   MetaNetX MNXR102565

318. Phosphatidylglycerol phosphate phosphatase (periplasm, n-C18:0) (PGPP180pp), EC 3.1.3.27
   H2O + Phosphatidylglycerophosphate (dioctadecanoyl, n-C18:0) -> Phosphatidylglycerol (dioctadecanoyl, n-C18:0) + Phosphate  (periplasm)
   Genes: Ir9_Mm_00870
   MetaNetX MNXR102566

319. Phosphatidylglycerol phosphate phosphatase (periplasm, n-C18:1) (PGPP181pp), EC 3.1.3.27
   H2O + Phosphatidylglycerophosphate (dioctadec-11-enoyl, n-C18:1) -> Phosphatidylglycerol (dioctadec-11-enoyl, n-C18:1) + Phosphate  (periplasm)
   Genes: Ir9_Mm_00870
   MetaNetX MNXR102567

320. Phospholipase A1 (phosphatidylethanolamine, n-C14:0) (periplasm) (PLIPA1E140pp)
   H2O + Phosphatidylethanolamine (ditetradecanoyl, n-C14:0) -> 2-Acyl-sn-glycero-3-phosphoethanolamine (n-C14:0) + H+ + Tetradecanoate (n-C14:0)  (periplasm)
   MetaNetX MNXR102975

321. Phospholipase A1 (phosphatidylethanolamine, n-C14:1) (periplasm) (PLIPA1E141pp)
   H2O + Phosphatidylethanolamine (ditetradec-7-enoyl, n-C14:1) -> 2-Acyl-sn-glycero-3-phosphoethanolamine (n-C14:1) + H+ + Tetradecenoate (n-C14:1)  (periplasm)
   MetaNetX MNXR102976

322. Phospholipase A1 (phosphatidylethanolamine, n-C16:0) (periplasm) (PLIPA1E160pp), EC 3.1.1.32
   H2O + Phosphatidylethanolamine (dihexadecanoyl, n-C16:0) -> 2-Acyl-sn-glycero-3-phosphoethanolamine (n-C16:0) + H+ + Hexadecanoate (n-C16:0)  (periplasm)
   MetaNetX MNXR102977

323. Phospholipase A1 (phosphatidylethanolamine, n-C18:0) (periplasm) (PLIPA1E180pp), EC 3.1.1.32
   H2O + Phosphatidylethanolamine (dioctadecanoyl, n-C18:0) -> 2-Acyl-sn-glycero-3-phosphoethanolamine (n-C18:0) + H+ + Octadecanoate (n-C18:0)  (periplasm)
   MetaNetX MNXR102979

324. Phospholipase A1 (phosphatidylethanolamine, n-C18:1) (periplasm) (PLIPA1E181pp)
   H2O + Phosphatidylethanolamine (dioctadec-11-enoyl, n-C18:1) -> 2-Acyl-sn-glycero-3-phosphoethanolamine (n-C18:1) + H+ + Octadecenoate (n-C18:1)  (periplasm)
   MetaNetX MNXR102980

325. Phospholipase A2 (phosphatidylethanolamine, n-C12:0) (periplasm) (PLIPA2E120pp)
   H2O + Phosphatidylethanolamine (didodecanoyl, n-C12:0) -> 1-Acyl-sn-glycero-3-phosphoethanolamine (n-C12:0) + Dodecanoate (n-C12:0) + H+  (periplasm)
   MetaNetX MNXR102996

326. Lysophospholipase L1 (2-acylglycerophosphoethanolamine, n-C12:0) (periplasm) (LPLIPAL1E120pp)
   1-Acyl-sn-glycero-3-phosphoethanolamine (n-C12:0) + H2O -> Dodecanoate (n-C12:0) + Sn-Glycero-3-phosphoethanolamine + H+  (periplasm)
   MetaNetX MNXR101148

327. Phospholipase A2 (phosphatidylethanolamine, n-C16:1) (periplasm) (PLIPA2E161pp)
   H2O + Phosphatidylethanolamine (dihexadec-9enoyl, n-C16:1) -> 1-Acyl-sn-glycero-3-phosphoethanolamine (n-C16:1) + H+ + Hexadecenoate (n-C16:1)  (periplasm)
   MetaNetX MNXR103000

328. Lysophospholipase L1 (2-acylglycerophosphoethanolamine, n-C16:1) (periplasm) (LPLIPAL1E161pp)
   1-Acyl-sn-glycero-3-phosphoethanolamine (n-C16:1) + H2O -> Sn-Glycero-3-phosphoethanolamine + H+ + Hexadecenoate (n-C16:1)  (periplasm)
   MetaNetX MNXR101152

329. Inorganic diphosphatase (PPA), EC 3.6.1.1
   H2O + Diphosphate -> H+ + 2 Phosphate  (cytosol)
   Genes: Ir9_Mm_00575
   Rhea 24576, 24577; KEGG R00004; MetaNetX MNXR100808

330. Propionate kinase (PPAKr), EC 2.7.2.15
   ADP + Propanoyl phosphate <-> ATP + Propionate (n-C3:0)  (cytosol)
   MetaNetX MNXR95897

331. Protoporphyrinogen oxidase (aerobic) (PPPGO), EC 1.3.3.4
   1.5 O2 + Protoporphyrinogen IX -> 3 H2O + Protoporphyrin  (cytosol)
   Genes: Ir9_Mm_00215 or Ir9_Mm_00920
   MetaNetX MNXR103128

332. 3-phosphoshikimate 1-carboxyvinyltransferase (PSCVT_1)
   Phosphoenolpyruvate + Shikimate 5-phosphate <-> 5-O-(1-Carboxyvinyl)-3-phosphoshikimate + Phosphate  (cytosol)

333. Chorismate synthase (CHORS_1)
   5-O-(1-Carboxyvinyl)-3-phosphoshikimate -> Chorismate + Phosphate  (cytosol)

334. PABB, EC 2.6.1.85
   Chorismate + Ammonium -> 4-amino-4-deoxychorismate + H2O  (cytosol)
   KEGG R05552; MetaNetX MNXR102311

335. Purine-nucleoside phosphorylase (Deoxyguanosine) (PUNP4_1)
   Deoxyguanosine + Phosphate <-> 2-Deoxy-D-ribose 1-phosphate + Guanine  (cytosol)

336. Purine-nucleoside phosphorylase (Inosine) (PUNP5_1)
   Inosine + Phosphate <-> Hypoxanthine + Alpha-D-Ribose 1-phosphate  (cytosol)

337. Phosphopentomutase (PPM), EC 5.4.2.2, 5.4.2.7
   Alpha-D-Ribose 1-phosphate <-> Alpha-D-Ribose 5-phosphate  (cytosol)
   Genes: Ir9_Mm_01203
   MetaNetX MNXR103115

338. Phosphoribosylpyrophosphate synthetase (PRPPS), EC 2.7.6.1
   ATP + Alpha-D-Ribose 5-phosphate <-> AMP + H+ + 5-Phospho-alpha-D-ribose 1-diphosphate  (cytosol)
   MetaNetX MNXR103215

339. Pseudouridylate synthase (PSUDS)
   Alpha-D-Ribose 5-phosphate + Uracil -> H2O + Pseudouridine 5 phosphate  (cytosol)
   Genes: Ir9_Mm_01215
   MetaNetX MNXR103310

340. YUMP synthetase (YUMPS)
   Alpha-D-Ribose 5-phosphate + Uracil <-> H2O + Pseudouridine 5 phosphate  (cytosol)
   Genes: Ir9_Mm_00936 or (Ir9_Mm_01166 and Ir9_Mm_01215)
   MetaNetX MNXR103310

341. Ribose-5-phosphate isomerase (RPI), EC 5.3.1.6
   Alpha-D-Ribose 5-phosphate <-> D-Ribulose 5-phosphate  (cytosol)
   Genes: Ir9_Mm_00032
   MetaNetX MNXR104084

342. PY5CDHE
   L 1 Pyrroline 3 hydroxy 5 carboxylate + 2 H2O + Nicotinamide adenine dinucleotide phosphate -> L erythro 4 Hydroxyglutamate + H+ + Nicotinamide adenine dinucleotide phosphate - reduced  (cytosol)
   Genes: Ir9_Mm_00353

343. 3R  3 Hydroxyacyl CoANADP oxidoreductase (RHACOAR100), EC 1.1.1.36
   3-Oxodecanoyl-CoA + H+ + Nicotinamide adenine dinucleotide phosphate - reduced <-> (R)-Hydroxydecanoyl-CoA + Nicotinamide adenine dinucleotide phosphate  (cytosol)
   Genes: Ir9_Mm_01355
   MetaNetX MNXR104020

344. R  Hydroxyacyl CoANADP oxidoreductase (RHACOAR120)
   3-Oxododecanoyl-CoA + H+ + Nicotinamide adenine dinucleotide phosphate - reduced <-> (R)-3-Hydroxydodecanoyl-CoA + Nicotinamide adenine dinucleotide phosphate  (cytosol)
   Genes: Ir9_Mm_01355
   Rhea 45848, 45849; MetaNetX MNXR104021

345. R  Hydroxyacyl CoANADP oxidoreductase (RHACOAR121d5)
   3 oxo 5Z dodedecenyl CoA + H+ + Nicotinamide adenine dinucleotide phosphate - reduced <-> (R)-Hydroxydodecanoyl-5-en-CoA + Nicotinamide adenine dinucleotide phosphate  (cytosol)
   Genes: Ir9_Mm_01355

346. R  Hydroxyacyl CoANADP oxidoreductase (RHACOAR121d6)
   3 oxo 6Z dodedecenyl CoA + H+ + Nicotinamide adenine dinucleotide phosphate - reduced <-> 3 hydroxy 6Z dodedecenyl CoA + Nicotinamide adenine dinucleotide phosphate  (cytosol)
   Genes: Ir9_Mm_01355

347. 3R  3 Hydroxyacyl CoANADP oxidoreductase (RHACOAR140), EC 1.1.1.36
   3-Oxotetradecanoyl-CoA + H+ + Nicotinamide adenine dinucleotide phosphate - reduced <-> (R)-3-hydroxytetradecanoyl-coa + Nicotinamide adenine dinucleotide phosphate  (cytosol)
   Genes: Ir9_Mm_01355
   MetaNetX MNXR104022

348. R  Hydroxyacyl CoANADP oxidoreductase (RHACOAR141d5)
   3 oxo 5Z tetradecenyl CoA + H+ + Nicotinamide adenine dinucleotide phosphate - reduced <-> 3 hydroxy 5Z tetradecenyl CoA + Nicotinamide adenine dinucleotide phosphate  (cytosol)
   Genes: Ir9_Mm_01355

349. R  Hydroxyacyl CoANADP oxidoreductase (RHACOAR141d7)
   3 oxo 7Z tetradecenyl CoA + H+ + Nicotinamide adenine dinucleotide phosphate - reduced <-> (R)-3-hydroxy-cis-myristol-7-eoyl-CoA + Nicotinamide adenine dinucleotide phosphate  (cytosol)
   Genes: Ir9_Mm_01355

350. R  Hydroxyacyl CoANADP oxidoreductase (RHACOAR142)
   3 oxo 5Z 8Z tetradec dienyl CoA + H+ + Nicotinamide adenine dinucleotide phosphate - reduced <-> 3 hydroxy 5Z 8Z tetradecedienyl CoA + Nicotinamide adenine dinucleotide phosphate  (cytosol)
   Genes: Ir9_Mm_01355

351. 3R  3 Hydroxyacyl CoANADP oxidoreductase (RHACOAR60), EC 1.1.1.36
   3-Oxohexanoyl-CoA + H+ + Nicotinamide adenine dinucleotide phosphate - reduced <-> (R)-Hydroxyhexanoyl-CoA + Nicotinamide adenine dinucleotide phosphate  (cytosol)
   Genes: Ir9_Mm_01355
   MetaNetX MNXR104023

352. 3 hydroxyacyl Coa dehydratase   3R  3 hydroxyhexanoyl CoA (RECOAH2)
   (R)-Hydroxyhexanoyl-CoA <-> H2O + Trans-Hex-2-enoyl-CoA  (cytosol)

353. Acyl-CoA dehydrogenase (hexanoyl-CoA) (ACOAD2), EC 1.3.1.44
   H+ + Trans-Hex-2-enoyl-CoA + Nicotinamide adenine dinucleotide - reduced <-> Hexanoyl-CoA (n-C6:0CoA) + Nicotinamide adenine dinucleotide  (cytosol)
   MetaNetX MNXR95308

354. 3R  3 Hydroxyacyl CoANADP oxidoreductase (RHACOAR70)
   3 oxoheptanoyl CoA + H+ + Nicotinamide adenine dinucleotide phosphate - reduced <-> 3 Hydroxyheptanoyl CoA + Nicotinamide adenine dinucleotide phosphate  (cytosol)
   Genes: Ir9_Mm_01355

355. 3R  3 Hydroxyacyl CoANADP oxidoreductase (RHACOAR90)
   3 Oxononanoyl CoA + H+ + Nicotinamide adenine dinucleotide phosphate - reduced <-> 3 Hydroxynonanoyl CoA + Nicotinamide adenine dinucleotide phosphate  (cytosol)
   Genes: Ir9_Mm_01355

356. R  Hydroxyacyl CoANADP oxidoreductase (RHACOARP100)
   3 Oxophenyldecanoyl CoA + H+ + Nicotinamide adenine dinucleotide phosphate - reduced <-> 3 Hydroxyphenyldecanoyl CoA + Nicotinamide adenine dinucleotide phosphate  (cytosol)
   Genes: Ir9_Mm_01355

357. R  Hydroxyacyl CoANADP oxidoreductase (RHACOARP40)
   3 Oxophenylbutanoyl CoA + H+ + Nicotinamide adenine dinucleotide phosphate - reduced <-> 3 Hydroxyphenylbutanoyl CoA + Nicotinamide adenine dinucleotide phosphate  (cytosol)
   Genes: Ir9_Mm_01355

358. R  Hydroxyacyl CoANADP oxidoreductase (RHACOARP50)
   3 Oxophenylpentanoyl CoA + H+ + Nicotinamide adenine dinucleotide phosphate - reduced <-> 3 Hydroxyphenylpentanoyl CoA + Nicotinamide adenine dinucleotide phosphate  (cytosol)
   Genes: Ir9_Mm_01355

359. R  Hydroxyacyl CoANADP oxidoreductase (RHACOARP60)
   3 Oxophenylhexanoyl CoA + H+ + Nicotinamide adenine dinucleotide phosphate - reduced <-> 3 Hydroxyphenylhexanoyl CoA + Nicotinamide adenine dinucleotide phosphate  (cytosol)
   Genes: Ir9_Mm_01355

360. R  Hydroxyacyl CoANADP oxidoreductase (RHACOARP70)
   3 Oxophenylheptanoyl CoA + H+ + Nicotinamide adenine dinucleotide phosphate - reduced <-> 3 Hydroxyphenylheptanoyl CoA + Nicotinamide adenine dinucleotide phosphate  (cytosol)
   Genes: Ir9_Mm_01355

361. R  Hydroxyacyl CoANADP oxidoreductase (RHACOARP80)
   3 Oxophenyloctanoyl CoA + H+ + Nicotinamide adenine dinucleotide phosphate - reduced <-> 3 Hydroxyphenyloctanoyl CoA + Nicotinamide adenine dinucleotide phosphate  (cytosol)
   Genes: Ir9_Mm_01355

362. R  Hydroxyacyl CoANADP oxidoreductase (RHACOARP90)
   3 Oxophenylnonanoyl CoA + H+ + Nicotinamide adenine dinucleotide phosphate - reduced <-> 3 Hydroxyphenylnonanoyl CoA + Nicotinamide adenine dinucleotide phosphate  (cytosol)
   Genes: Ir9_Mm_01355

363. R  Hydroxyacyl CoANADP oxidoreductase (RHACOART60)
   3 Oxo 6 acetylthiohexanoyl CoA + H+ + Nicotinamide adenine dinucleotide phosphate - reduced <-> 3 Hydroxy 6 acetylthiohexanoyl CoA + Nicotinamide adenine dinucleotide phosphate  (cytosol)
   Genes: Ir9_Mm_01355

364. Salmochelin S4 Fe III reduction Fe III unloading (SALCHS4FER1)
   Flavin adenine dinucleotide reduced + 2 Salmochelin-S4-Fe-III -> Flavin adenine dinucleotide oxidized + 2 Fe2+ + 4 H+ + 2 Salmochelin-S4  (cytosol)
   MetaNetX MNXR104253

365. SAOR
   Diacetyl + Nicotinamide adenine dinucleotide - reduced + H+ -> S-acetoin + Nicotinamide adenine dinucleotide  (cytosol)
   Genes: Ir9_Mm_01271

366. Hydrogen peroxide reductase (thioredoxin) (THIORDXi), EC 1.11.1.15, 1.11.1.16
   Hydrogen peroxide + Reduced thioredoxin -> 2 H2O + Oxidized thioredoxin  (cytosol)
   Genes: Ir9_Mm_00259 or Ir9_Mm_01274 or Ir9_Mm_01357 or (Ir9_Mm_00259 and Ir9_Mm_01274) or (Ir9_Mm_01274 and Ir9_Mm_01357)
   MetaNetX MNXR104815

367. L-allo-Threonine Aldolase (THRA2)
   L-Allo-threonine -> Acetaldehyde + Glycine  (cytosol)
   Genes: Ir9_Mm_00364

368. Thiamine kinase (TMK), EC 2.7.1.89
   ATP + Thiamin -> ADP + H+ + Thiamin monophosphate  (cytosol)
   MetaNetX MNXR138875

369. UDP-N-acetylmuramoyl-L-alanyl-D-glutamyl-meso-2,6-diaminopimelate synthetase (UAAGDS), EC 6.3.2.13
   Meso-2,6-Diaminoheptanedioate + ATP + UDP-N-acetylmuramoyl-L-alanyl-D-glutamate -> ADP + H+ + Phosphate + UDP-N-acetylmuramoyl-L-alanyl-D-gamma-glutamyl-meso-2,6-diaminopimelate  (cytosol)
   Genes: Ir9_Mm_01102
   MetaNetX MNXR105013

370. ATP maintenance requirement (ATPM), EC 3.6.1.15, 3.6.1.3, 3.6.1.5
   ATP + H2O -> ADP + H+ + Phosphate  (cytosol)

371. Alcohol dehydrogenase  forward rxn  ethanol   acetaldehyde (ALCDpp)
   Ethanol + Pyrroloquinoline-quinone -> Acetaldehyde + Reduced pyrroloquinoline-quinone  (periplasm)

372. Ferrypyoverdine  dissociation reduction  Pputida specific (FE3PYOVDDR2)
   2 Ferrypyoverdine P putida KT2440 specific + Reduced pyrroloquinoline-quinone <-> 2 Fe2+ + 2 H+ + Pyrroloquinoline-quinone + 2 Pyoverdine P putida specific  (periplasm)

373. MNXR26399 (COCO2)
   Carbon monoxide + 2 Oxidized ferredoxin + H2O <-> CO2 + 2 Reduced ferredoxin + 2 H+  (cytosol)

374. HMEDS
   2-C-methyl-D-erythritol 2,4-cyclodiphosphate + 2 Reduced ferredoxin -> 2 Oxidized ferredoxin + H2O + Hmbpp c  (cytosol)
   Genes: Ir9_Mm_01143

375. HMEDR
   2 H+ + Hmbpp c + Nicotinamide adenine dinucleotide - reduced -> H2O + Isopentenyl diphosphate + Nicotinamide adenine dinucleotide  (cytosol)

376. 2C-methyl-D-erythritol 2,4 cyclodiphosphate dehydratase (FRDX) (MECDPDH3_syn)
   2-C-methyl-D-erythritol 2,4-cyclodiphosphate + 2 Reduced ferredoxin + H+ -> 2 Oxidized ferredoxin + 1-hydroxy-2-methyl-2-(E)-butenyl 4-diphosphate + H2O  (cytosol)
   Genes: Ir9_Mm_01143